One subsystem of iEcDH1_1363, a genome-scale metabolic model of Escherichia coli DH1: 1 reaction.
The model file names no subsystems; reactions are grouped by the subsystem or pathway that their identifiers have in BiGG, VMH, KEGG or MetaCyc, so a group may be only a fragment of its pathway.

Boundary reactions, extracellular space, leaves the system: Cis-Aconitate.

Subsystem: itaconate biosynthesis I